Curated chemical-gene interactions, Comparative Toxicogenomics Database
Organism: organism not stated

Effects on cell and tissue processes:
- the compound results in increased negative regulation of cell population proliferation, in Cells (PMID 30662405)

Compound: Tocotrienols (MeSH D024508)
